Pathway figure: Schematic drawing showing the relationship of PKA and hh pathways on CI proteolysis and activity
Paper: Protein kinase A directly regulates the activity and proteolysis of cubitus interruptus. Yang Chen, et al. Proc Natl Acad Sci U S A. 1998 Mar 3;95(5):2349-2354. PMC19341, F3

Caption: Schematic drawing showing the relationship of PKA and hh pathways on CI proteolysis and activity. (A) In a cell that is not stimulated by the hh signaling pathway, PKA phosphorylates cytoplasmic CI. The phospho-CI is a target for proteolysis and the 75-kDa protein enters the nucleus and represses the CI target genes, perhaps blocking the recruitment of dCBP to the promoter. (B) In a cell that receives the hh signal, the phosphorylation of CI by PKA in the cytoplasm is inhibited and CI is not proteolysed to the 75-kDa repressor. This allows the active form of CI to enter the nucleus, recruit dCBP to the promoter, and activate the CI target genes. The CI activation of transcription is potentiated by PKA.
